Glycolysis in Haloarcula vallismortis (Halobacterium vallismortis)

Class: Carbohydrate degradation

Sub-pathway: pyruvate from D-glyceraldehyde 3-phosphate
Step 1 of 5: Glyceraldehyde-3-phosphate dehydrogenase, gene gap, UniProt Q48335, EC 1.2.1.59
  D-glyceraldehyde 3-phosphate + phosphate + NADP(+) = (2R)-3-phospho-glyceroyl phosphate + NADPH + H(+) [RHEA:10296]
  D-glyceraldehyde 3-phosphate + phosphate + NAD(+) = (2R)-3-phospho-glyceroyl phosphate + NADH + H(+) [RHEA:10300]
  Location: Cytoplasm
Step 2 of 5: Phosphoglycerate kinase, gene pgk, UniProt P50315, EC 2.7.2.3
  (2R)-3-phosphoglycerate + ATP = (2R)-3-phospho-glyceroyl phosphate + ADP [RHEA:14801]
  Location: Cytoplasm
